Organism: Mesocricetus auratus (Golden hamster)

Sub-pathway: acetate from ethanol
Step 2 of 2: Aldehyde dehydrogenase, mitochondrial, gene ALDH2, UniProt P81178, EC 1.2.1.19, 1.2.1.24, 1.2.1.3, 1.2.1.36, 1.2.1.46, 1.7.1.-
  an aldehyde + NAD(+) + H2O => a carboxylate + NADH + 2 H(+) [RHEA:16185] PMID:8605194
  acetaldehyde + NAD(+) + H2O => acetate + NADH + 2 H(+) [RHEA:25294] PMID:8605194, PMID:9369242
  3,4-dihydroxyphenylacetaldehyde + NAD(+) + H2O => 3,4-dihydroxyphenylacetate + NADH + 2 H(+) [RHEA:69080]
  4-aminobutanal + NAD(+) + H2O => 4-aminobutanoate + NADH + 2 H(+) [RHEA:19105]
  formaldehyde + NAD(+) + H2O => formate + NADH + 2 H(+) [RHEA:16425]
  acrolein + NAD(+) + H2O => acrylate + NADH + 2 H(+) [RHEA:69084]
  (E)-4-hydroxynon-2-enal + NAD(+) + H2O => (E)-4-hydroxynon-2-enoate + NADH + 2 H(+) [RHEA:67248]
  all-trans-retinal + NAD(+) + H2O => all-trans-retinoate + NADH + 2 H(+) [RHEA:42080]
  succinate semialdehyde + NAD(+) + H2O => succinate + NADH + 2 H(+) [RHEA:13217]
  propanal + NAD(+) + H2O => propanoate + NADH + 2 H(+) [RHEA:67256]
  malonaldehyde + NAD(+) + H2O => 3-oxopropanoate + NADH + 2 H(+) [RHEA:67252]
  (2E)-but-2-enal + NAD(+) + H2O => (2E)-2-butenoate + NADH + 2 H(+) [RHEA:87183]
  nitroglycerin + NADH => 1,2-dinitroglycerol + nitrite + NAD(+) [RHEA:80159]
  nitroglycerin + NADH => 1,3-dinitroglycerol + nitrite + NAD(+) [RHEA:80155]
  Location: Mitochondrion
  Function: Mitochondrial aldehyde dehydrogenase with broad substrate specificity which participates in the detoxification of ethanol-derived acetaldehyde and endogenous aldehydes, including those arising from lipid peroxidation (PubMed:8605194). The reaction mechanism involves a nucleophilic attack on the aldehyde substrate, resulting in formation of a thiohemiacetal intermediate. Subsequent hydride transfer to NAD+, yields a thioester intermediate which is hydrolyzed to the carboxylic acid product through activation of a water molecule by the catalytic glutamate. In vivo, ALDH2 is required for the clearance of formaldehyde, a cytotoxic and carcinogenic endogenous metabolite that induces DNA damage. It also catalyzes the oxidation of 3,4-dihydroxyphenylacetaldehyde (DOPAL), a reactive intermediate of dopamine catabolism, to 3,4-dihydroxyphenylacetate (DOPAC) (By similarity). ALDH2 may also catalyze the oxidation of 4-aminobutanal (gamma-aminobutyraldehyde) to 4-aminobutanoate (GABA), representing an alternative route for GABA biosynthesis from polyamine catabolism (By similarity). In vitro, ALDH2 catalyzes the oxidation of acrolein, malondialdehyde, and 4-hydroxynonenal (4-HNE). It also exhibits esterase activity that is enhanced by NAD+ but does not require it, although the physiological relevance of this activity remains unclear (By similarity).
  Function: Also denitrates nitroglycerin, generating nitric oxide (NO) by a mechanism that remains incompletely understood.
  Evidence for the pathway: curator inference (PMID:8605194)

Pathway: ethanol degradation (alcohol metabolism) in Mesocricetus auratus (Golden hamster).
